Organism: Clostridium perfringens (strain SM101 / Type A)

Sub-pathway: spermidine from putrescine
Step 1 of 1: Polyamine aminopropyltransferase, gene speE (CPR_0515), UniProt Q0SVK7, EC 2.5.1.16
  S-adenosyl 3-(methylsulfanyl)propylamine + putrescine = S-methyl-5'-thioadenosine + spermidine + H(+) [RHEA:12721]
  Location: Cytoplasm
  Evidence for the pathway: by sequence model

Pathway: spermidine biosynthesis (amine and polyamine biosynthesis) in Clostridium perfringens (strain SM101 / Type A).
